Possible Homo sapiens genes, matched automatically to the figure's text: ICAM1, VCAM1, CAT, TAM, MTOR

Caption: The effect of purinergic receptors on tumorigenesis and tumor cell metabolism. After binding to ATP, the purinergic receptor, P2X7R, removes K+ from the cell as Ca2+ and Na+ enter the cell. Also, extracellular ATP, due to the enzymatic function of CD39 and CD73, is converted to AMP and ADO. By binding to P1 receptors, ADO has tumor-promoting effects by inhibiting the immune response. Stimulation of the P1 receptor also causes activation of Akt and HIF-1a. An increase in intracellular Ca2+ activates PKC and PI3K, and PI3K by converting PIP2 to PIP3 activates Akt. As the main regulator, Akt activates HIF-1a, mTOR/VEGF, and NF-kb pathways and inactivates GSK-3, eventually leading to apoptosis inhibition, EMT, invasion, survival, and proliferation. Akt stimulates the glycolysis pathway. Glycolysis and OXPHOS or cell damage can produce ATP, leaving the cell through the PANX receptor. After binding to ATP, another purinergic receptor, P2YR, can increase ICAM-1, VCAM-1, and MMP, leading to adhesion and invasion of tumor cells. ADO, adenosine; AMP, adenosine monophosphate; ATP, adenosine triphosphate; CD39, cluster of differentiation 39; CD73, cluster of differentiation 73; DC, dendritic cell; EMT, epithelial-mesenchymal transition; GSK-3, glycogen synthase kinase-3; HIF-1a, hypoxia-inducible factor 1-alpha; ICAM-1, intercellular Adhesion Molecule 1; MMP, matrix metallopeptidase; mTOR, mammalian target of rapamycin; NF-kb, nuclear factor kappa B; NK cell, natural killer cell; OXPHOS, oxidative phosphorylation; PANX, pannexin; PI3K, phosphoinositide 3-kinases; PIP2, phosphatidylinositol-4, 5-bisphosphate; PIP3, phosphatidylinositol-3, 4, 5-triphosphate; PKC, protein kinase C; TAM, tumor-associated macrophage; Th2, T helper type 2; Treg, regulatory T cell; VCAM-1, vascular cell adhesion molecule 1; VEGF, vascular endothelial growth factor.
Paper: Purinergic receptors are a key bottleneck in tumor metabolic reprogramming: The prime suspect in cancer therapeutic resistance. Hamid Aria, et al. Front Immunol. 2022;13:947885. PMC9444135, F1
Pathway figure: Purinergic receptors are a key bottleneck in tumor metabolic reprogramming: The prime suspect in cancer therapeutic resistance
